Asialoglycoprotein receptor 1 (gene ASGR1, UniProt P07306, HMDBP07462, locus 17p13.2); also called ASGP-R 1, ASGPR 1, C-type lectin domain family 4 member H1, HL-1, Hepatic lectin H1

Organism: Homo sapiens
Location: Membrane; Single-pass type II membrane protein
General function: Involved in asialoglycoprotein receptor activity
Specific function: Mediates the endocytosis of plasma glycoproteins to which the terminal sialic acid residue on their complex carbohydrate moieties has been removed. The receptor recognizes terminal galactose and N-acetylgalactosamine units. After ligand binding to the receptor, the resulting complex is internalized and transported to a sorting organelle, where receptor and ligand are disassociated. The receptor then returns to the cell membrane surface
Domains: Lectin_C (PF00059), Lectin_N (PF03954)

Associated metabolites:
Calcium

Gene Ontology:
Component: cell part; membrane
Function: sugar binding; binding; carbohydrate binding

References:
PMID 19159218, PMID 15489334, PMID 11543633, PMID 2982798, PMID 3753585, PMID 8943311, PMID 10891274